# Rett syndrome
Organism: Homo sapiens
SIGNOR pathway: SIGNOR-ReS

Causal relations, from stimulus to outcome:
MECP2 (Methyl-CpG-binding protein 2) [nuclear factor] is a component of MECP2/SIN3A/HDAC complex (complex) [nuclear factor].
  Evidence (PMID 9620804; Rattus norvegicus): We show that a region of MeCP2 that localizes with the TRD associates with a corepressor complex containing the transcriptional repressor mSin3A and histone deacetylases.

DLL1 (Delta-like protein 1) [extracellular] up-regulates the activity of NOTCH1 by binding.
  Evidence (PMID 16140393; Homo sapiens, B-lymphocyte): Notch signaling is a highly conserved pathway involved in cell fate choice during development with Delta and Jagged constituting the two evolutionary conserved families of Notch ligands. These ligands are transmembrane proteins with conserved biochemical structure that share their receptors and signal through a common mechanism. Upon ligand binding Notch receptors are proteoliticaly cleaved, the intracellular domain of Notch (NICD) is released and translocated to the nucleus, where it activates target genes. In mammals, four receptors and five ligands have been described. Delta-1, Delta-3 and Delta-4 are homologues to Drosophila Delta and Jagged-1 and Jagged-2 to Drosophila Serrate.

IGFBP3 (Insulin-like growth factor-binding protein 3) [extracellular] down-regulates Neuron_maturation (phenotype) (indirect).
  Evidence (PMID 17278996; Mus musculus, brain): IGFBP3 overexpression due to lack of MeCP2 may lead to delayed brain maturation.

BDNF (Neurotrophic factor BDNF precursor form) [extracellular] up-regulates NTRK2 [receptor] by binding.
  Evidence (PMID 7679912; Homo sapiens): Its interactions with trkb can be distinguished from those of brain-derived neurotrophic factor (bdnf) with trkb

RELN (Reelin) [extracellular] up-regulates Synaptic_plasticity (phenotype) (indirect).
  Evidence (PMID 17584923; Mus musculus): Reln, encoding an extracellular signaling molecule essential for neuronal lamination and synaptic plasticity

CDKL5 (Cyclin-dependent kinase-like 5) acts, with unknown effect, on MECP2 [nuclear factor] by phosphorylation.
  Evidence (PMID 16935860; in vitro): Phosphorylation assays performed with the wild-type protein confirm its capability to mediate the modification of MeCP2 in vitro, whereas Rett missense mutations within the conserved catalytic domain abrogate or significantly impair the enzymatic activity

MTOR (Serine/threonine-protein kinase mTOR) up-regulates Neurogenesis (phenotype) (indirect).
  Evidence (PMID 29789464): The mTOR complexes are essential to neurogenesis and the establishment of neural circuits.   Activation of mTOR complexes exerts profound effects on all the processes of neurogenesis, including dendrite formation.

HIPK2 (Homeodomain-interacting protein kinase 2) up-regulates Apoptosis (phenotype) (indirect).
  Evidence (PMID 19820693; Homo sapiens, fibroblast): We show that MeCP2 cooperates with HIPK2 in induction of apoptosis and that Ser 80 phosphorylation is required together with the DNA binding of MeCP2.   We found increased cell death in each of the tested cell lines not only, as expected, when HIPK2 was overexpressed but also with MeCP2 alone. When both proteins were expressed together, the number of dead cells increased in an additive manner.

HIPK2 up-regulates the activity of MECP2 [nuclear factor] by phosphorylation at Ser80 (AVPEASAsPKQRRSI).
  Evidence (PMID 19820693; Homo sapiens): Here, we identify the homeodomain-interacting protein kinase 2 (HIPK2) as a kinase that binds MeCP2 and phosphorylates it at Ser 80 in vitro and in vivo.

miR-27a (microRNA) down-regulates the quantity of PPARG [nuclear factor] by post transcriptional regulation (indirect).
  Evidence (PMID 26344767; Mus musculus): We also found that miR-199a expression and blockade (see below for details) potentiated and attenuated, respectively, the phosphorylation levels in neurons of S6 ribosomal protein, which signify the activation of mTOR signaling, indicating that miR-199a positively regulates mTOR signaling activity

miR-29a (microRNA) represses the expression of TET2 by post transcriptional regulation.
  Evidence (PMID 17994015; Rattus norvegicus): Here, we show that MeCP2 levels are repressed by miR132, a brain-enriched microRNA (miRNA). We propose that the interaction of miR132 with its miRNA recognition element (MRE) in the MeCP2 3′ UTR prevents MeCP2 levels from becoming deleteriously high during neuronal maturation.

miR-27b (microRNA) down-regulates the quantity of PPARG [nuclear factor] by post transcriptional regulation.
  Evidence (PMID 26239616; Rattus norvegicus): Overexpression of miR-132 significantly reduced the expression levels of MeCP2, at both the mRNA and protein level, whereas downregulation of miR-132 increased the mRNA and protein expression levels of MeCP2

miR-495 (microRNA) up-regulates Apoptosis (phenotype).
  Evidence (PMID 26344767; Mus musculus): To further determine whether MeCP2 regulates the expression of miR-199a, we also re-expressed MeCP2 in MeCP2-KO neurons. As expected, this restored the level of mature-miR-199a expression to that in WT neurons

NTRK2 (BDNF/NT-3 growth factors receptor) [receptor] up-regulates SHC3 by binding.
  Evidence (PMID 9507002; Homo sapiens, neuron, brain): Our present study established that n-shc and sck are expressed in a region-specific manner in the brain and that n-shc is a higher affinity adapter molecule than sck for trka and trkb receptors

NOTCH1 (Neurogenic locus notch homolog protein 1) down-regulates Neurogenesis (phenotype) (indirect).
  Evidence (PMID 9601631; Mus musculus): Signalling through activated Notch is known both to control multiple cell fate determinations (in both invertebrates and vertebrates) and to inhibit developmental processes, such as neurogenesis

MECP2 [nuclear factor] represses the expression of IGFBP3 [extracellular] by transcriptional regulation (indirect).
  Evidence (PMID 17278996; Homo sapiens, brain): We found that MeCP2 directly regulates expression of insulin-like growth factor binding protein 3 (IGFBP3) gene in human and mouse brains. IGFBP3 overexpression was observed in the brains of mecp2-null mice and human RTT patients using real-time quantitative polymerase chain reaction and Western blot analyses.

MECP2 [nuclear factor] represses the expression of DLL1 [extracellular] by transcriptional regulation.
  Evidence (PMID 25420914; Mus musculus): As the first step to reveal how MeCP2 phosphorylation may regulate Notch signaling, we conducted chromatin immunoprecipitation (ChIP) experiment to determine whether the phosphor-mutant MeCP2 protein has altered promoter occupancy at the promoters of Dll1 and Notch1. We found increased binding of the phosphor-mutant protein at the promoters of both Dll1 and Notch1

MECP2 [nuclear factor] represses the expression of RELN [extracellular] by transcriptional regulation (indirect).
  Evidence (PMID 19029285; Homo sapiens): induction of the reelin and GAD67 mRNAs is accompanied by the dissociation of repressor complexes containing all three DNMTs, MeCP2, and HDAC1 from the corresponding promoters and by increased local histone acetylation.

MECP2 [nuclear factor] up-regulates Apoptosis (phenotype) (indirect).
  Evidence (PMID 19820693; Homo sapiens, fibroblast): We show that MeCP2 cooperates with HIPK2 in induction of apoptosis and that Ser 80 phosphorylation is required together with the DNA binding of MeCP2.   We found increased cell death in each of the tested cell lines not only, as expected, when HIPK2 was overexpressed but also with MeCP2 alone. When both proteins were expressed together, the number of dead cells increased in an additive manner.

MECP2 [nuclear factor] up-regulates Neurogenesis (phenotype) (indirect).
  Evidence (PMID 25420914; Mus musculus, hippocampus): Our current study highlights the phosphorylation, but not the overall expression level, of MeCP2 as a significant regulatory mechanism in regulating adult neurogenesis in the hippocampus.
  Evidence (PMID 19427855; Mus musculus, neural stem cell): Neuronal differentiation of neural precursor cells is promoted by the methyl-CpG-binding protein MeCP2

MECP2 [nuclear factor] up-regulates Neuron_maturation (phenotype) (indirect).
  Evidence (PMID 17532643; Mus musculus, hippocampus): Our studies suggest that MeCP2 plays a central role in neuronal maturation, which might be mediated through epigenetic control of expression pathways that are instrumental in both dendritic development and synaptogenesis.

MECP2 [nuclear factor] represses the expression of NOTCH1 by transcriptional regulation.
  Evidence (PMID 25420914; Mus musculus): As the first step to reveal how MeCP2 phosphorylation may regulate Notch signaling, we conducted chromatin immunoprecipitation (ChIP) experiment to determine whether the phosphor-mutant MeCP2 protein has altered promoter occupancy at the promoters of Dll1 and Notch1. We found increased binding of the phosphor-mutant protein at the promoters of both Dll1 and Notch1

MECP2 [nuclear factor] increases the expression of CREB1 [nuclear factor] by post transcriptional regulation.
  Evidence (PMID 18511691; Mus musculus, hypothalamus): Interestingly, Creb1 was one of the activated MeCP2 targets that we validated by quantitative real-time RT-PCR (Fig. 1C), and using ChIP analysis we found that in vivo MeCP2 binds to the promoter region of Creb1, with significantly enhanced binding in MECP2-Tg samples compared to WT (p < 0.05)   In addition, Sst and CREB1 protein levels were increased in MECP2-Tg hypothalami compared to WT, indicating that MeCP2 indeed enhances expression of Sst and Creb1

MECP2 [nuclear factor] represses the expression of GRIA2 [receptor] by transcriptional regulation.
  Evidence (PMID 22262897; Rattus norvegicus): Bicuculline treatment also leads to an increase in the levels of the transcriptional repressor MeCP2, which binds to the GluR2 promoter along with the corepressors HDAC1 and mSin3A.

MECP2 [nuclear factor] represses the expression of DLX5 [nuclear factor] by transcriptional regulation (indirect).
  Evidence (PMID 19195802; Mus musculus): Expression of DLX5 is controlled by MECP2, and defect in MECP2 induced an over-expression of DLX5 in lymphocytes as well as in the brain

MECP2 [nuclear factor] up-regulates the activity of DNMT1 [nuclear factor] by binding.
  Evidence (PMID 12473678; Homo sapiens, HEK-293 cell): Thus, these results indicate that MeCP2-interacting Dnmt1 has significant maintenance DNA methyltransferase activity and that MeCP2 does not vanish Dnmt1 enzymatic activity.

MECP2 [nuclear factor] increases the expression of GPRIN1 by post transcriptional regulation.
  Evidence (PMID 18511691; Mus musculus): MeCP2 binds to the promoter region of six target genes. ChIP with anti-MeCP2 antibody shows that MeCP2 binds to the promoter regions of activated targets Sst, Oprk1, Gamt, and Gprin1, and repressed targets Mef2c and A2bp1.

MECP2 [nuclear factor] represses the expression of GAD1 by transcriptional regulation (indirect).
  Evidence (PMID 19029285; Homo sapiens): induction of the reelin and GAD67 mRNAs is accompanied by the dissociation of repressor complexes containing all three DNMTs, MeCP2, and HDAC1 from the corresponding promoters and by increased local histone acetylation.

MECP2 [nuclear factor] represses the expression of PTPN1 by transcriptional regulation.
  Evidence (PMID 26214522; Mus musculus, forebrain): We demonstrated that the PTPN1 gene, which encodes PTP1B, was a target of MECP2 and that disruption of MECP2 function was associated with increased levels of PTP1B in RTT models.
  Evidence (PMID 26214522; Homo sapiens, fibroblast): In this study, we have demonstrated that the PTPN1 gene, which encodes PTP1B, was a direct target of MECP2 and that PTP1B protein levels were dramatically increased in Mecp2-mutant mice and in fibroblasts derived from patients with RTT.

MECP2 [nuclear factor] increases the expression of GAMT by post transcriptional regulation.
  Evidence (PMID 18511691; Mus musculus, hypothalamus): MeCP2 binds to the promoter region of six target genes. ChIP with anti-MeCP2 antibody shows that MeCP2 binds to the promoter regions of activated targets Sst, Oprk1, Gamt, and Gprin1, and repressed targets Mef2c and A2bp1.

MECP2 [nuclear factor] represses the expression of FKBP5 by transcriptional regulation.
  Evidence (PMID 16002417; Mus musculus): These results are compatible with the hypothesis that MeCP2 associates with the Sgk and Fkbp5 promoters and has a repressive effect that is over-ridden by elevated glucocorticoids in response to stress.

MECP2 [nuclear factor] represses the expression of MEF2C [nuclear factor] by transcriptional regulation.
  Evidence (PMID 18511691; Mus musculus, hypothalamus): MeCP2 binds to the promoter region of six target genes. ChIP with anti-MeCP2 antibody shows that MeCP2 binds to the promoter regions of activated targets Sst, Oprk1, Gamt, and Gprin1, and repressed targets Mef2c and A2bp1.

GRIA2 (Glutamate receptor 2) [receptor] up-regulates Synaptic_plasticity (phenotype) (indirect).
  Evidence (PMID 32527803; in vitro): AMPAR surface diffusion tunes short-term plasticity.   Accordingly, recent studies have suggested that about half of synaptic AMPARs are organized in nanoclusters that are aligned with presynaptic transmitter release sites, supporting the concept of functional nanocolumns to increase the fidelity of fast excitatory transmission. This peculiar organization might also support the proposal that we made 10 years ago that fast surface diffusion of AMPARs tunes frequency-dependent short-term plasticity (FD-STP) by allowing the fast replacement of desensitized receptors by naïve ones.

PTPN1 (Tyrosine-protein phosphatase non-receptor type 1) down-regulates the activity of NTRK2 [receptor] by dephosphorylation at Tyr706 (RDVYSTDyYRVGGHT), Tyr707 (DVYSTDYyRVGGHTM).
  Evidence (PMID 26214522; Homo sapiens, SH-SY5Y cell): Collectively, these data establish a direct enzyme-substrate interaction between PTP1B and phosphorylated Y705/706 (p-Y705/706) TRKB, the critical autophosphorylation sites that mediate BDNF-induced signaling.  Therefore, the data are consistent with a role of PTP1B as an inhibitor of BDNF/TRKB signaling

FKBP5 (Peptidyl-prolyl cis-trans isomerase FKBP5) up-regulates Synaptic_plasticity (phenotype) (indirect).
  Evidence (PMID 30685540; Mus musculus, brain): Loss of FKBP5 Affects Neuron Synaptic Plasticity   In this study, a reduction in LTP in Fkbp5 knockout (KO) mice was observed when compared to WT mice, which correlated with changes to the glutamatergic and GABAergic signaling pathways.

GAMT (Guanidinoacetate N-methyltransferase) up-regulates Neuron_maturation (phenotype) (indirect).
  Evidence (PMID 26319512; in vitro): GAMT enzyme (EC#2.1.1.2) deficiency caused by mutations in the GAMT gene (MIM# 601240) results in the depletion of creatine and accumulation of guanidinoacetate (GAA). Creatine has a buffering and transport function of high-energy phosphates in brain and muscle and is essential for growth cone migration, dendritic and axonal elongation, neurotransmitter release, and co-transmission on gamma amino butyric acid (GABA) postsynaptic receptors in the central nervous system

GAMT up-regulates Neurite_outgrowth (phenotype) (indirect).
  Evidence (PMID 26319512; in vitro): GAMT enzyme (EC#2.1.1.2) deficiency caused by mutations in the GAMT gene (MIM# 601240) results in the depletion of creatine and accumulation of guanidinoacetate (GAA). Creatine has a buffering and transport function of high-energy phosphates in brain and muscle and is essential for growth cone migration, dendritic and axonal elongation, neurotransmitter release, and co-transmission on gamma amino butyric acid (GABA) postsynaptic receptors in the central nervous system

GPRIN1 (G protein-regulated inducer of neurite outgrowth 1) up-regulates Neurite_outgrowth (phenotype) (indirect).
  Evidence (PMID 22956546; Rattus norvegicus): GAP-43 and G protein regulated inducer of neurite outgrowth 1 (Gprin1) in differentiating cells.

SHC3 (SHC-transforming protein 3) up-regulates GRB2 by relocalization.
  Evidence (PMID 16729043; Homo sapiens): In addition to direct binding of grb2 to phosphotyrosine residues of receptor kinases, grb2 can also be recruited to the receptor by binding to shc when shc is tyrosine phosphorylated as a result of receptor stimulation.
  Evidence (PMID 16829981; Homo sapiens): In addition to direct binding of grb2 to phosphotyrosine residues of receptor kinases, grb2 can also be recruited to the receptor by binding to shc when shc is tyrosine phosphorylated as a result of receptor stimulation.

CREB1 (Cyclic AMP-responsive element-binding protein 1) [nuclear factor] up-regulates Synaptic_plasticity (phenotype) (indirect).
  Evidence (PMID 17584923; Mus musculus, brain): These findings, together with studies in Aplysia and Drosophila, strongly suggest that CREB is an evolutionary conserved component of the molecular cascade of events leading to memory consolidation.

DNMT1 (DNA (cytosine-5)-methyltransferase 1) [nuclear factor] represses the expression of GAD1 by transcriptional regulation (indirect).
  Evidence (PMID 19029285; Homo sapiens): induction of the reelin and GAD67 mRNAs is accompanied by the dissociation of repressor complexes containing all three DNMTs, MeCP2, and HDAC1 from the corresponding promoters and by increased local histone acetylation.

DLX5 (Homeobox protein DLX-5) [nuclear factor] up-regulates Neurogenesis (phenotype) (indirect).
  Evidence (PMID 19195802; in vitro): DLX5 and adjacent DLX6 are homeobox genes working in neurogenesis.

MEF2C (Myocyte-specific enhancer factor 2C) [nuclear factor] up-regulates Neurogenesis (phenotype) (indirect).
  Evidence (PMID 23001426; in vitro): In brain, MEF2C is essential for early neurogenesis, neuronal migration, and differentiation.

MEF2C [nuclear factor] increases the expression of MECP2 [nuclear factor] by transcriptional regulation (indirect).
  Evidence (PMID 20513142; Homo sapiens): Mutations in MEF2C from the 5q14.3q15 microdeletion syndrome region are a frequent cause of severe mental retardation and diminish MECP2 and CDKL5 expression In these patients we found diminished MECP2 and CDKL5 expression in vivo, and transcriptional reporter assays indicated that MEF2C mutations diminish synergistic transactivation of E-box promoters including that of MECP2 and CDKL5.

MECP2/SIN3A/HDAC complex (complex: MECP2, HDAC1, HDAC2, SIN3A) [nuclear factor] represses the expression of BDNF [extracellular] by transcriptional regulation.
  Evidence (PMID 14593184; Mus musculus, cerebral cortical neuron): Moreover, increased Bdnf transcription involves dissociation of the MeCP2–histone deacetylase–mSin3A repression complex from its promoter.

GRB2 (Growth factor receptor-bound protein 2) up-regulates the activity of SOS1 by relocalization.
  Evidence (PMID 23452850; Mus musculus, embryonic cell line; GRB2 associated guanine nucleotide exchange factor Sos activates Ras through the exchange of GDP for GTP): Interaction domains of sos1/grb2 are finely tuned for cooperative control of embryonic stem cell fate.

SOS1 (Son of sevenless homolog 1) up-regulates the activity of HRAS as a guanine nucleotide exchange factor.
  Evidence (PMID 23132018; Homo sapiens): The enhancement of H-Ras GTP levels induced by oncogenic K-Ras was abrogated when the expression of endogenous Sos was suppressed, implicating Sos as an essential intermediate in the cross talk between oncogenic K-Ras and WT H-Ras.

HRAS (GTPase HRas) up-regulates the activity of BRAF by binding.
  Evidence (PMID 21779497; Homo sapiens): The raf family of proteins (raf-1, a-raf, and b-raf) is serine/threonine kinases that bind to the effector region of ras-gtp, thus inducing translocation of the protein to the plasma membrane. Once there, raf proteins are activated and phosphorylated by different protein kinases.

BRAF (Serine/threonine-protein kinase B-raf) up-regulates the activity of MEK1/2 (protein family) by phosphorylation.
  Evidence (PMID 8131746; Mus musculus): Activation of mek family kinases requires phosphorylation of two conserved ser/thr residueserine residues 218 and 222 of human mek1 are the primary sites for phosphorylation by c-raf.

MEK1/2 (protein family: MAP2K2, MAP2K1) up-regulates ERK1/2 (protein family) by phosphorylation.
  Evidence (PMID 11971971; Homo sapiens): Mapk1 is phosphorylated by map2k1/mek1 and map2k2/mek2 on thr-185 and tyr-187 in response to external stimuli like insulin or ngf. Both phosphorylations are required for activity.

ERK1/2 (protein family: MAPK3, MAPK1) up-regulates Neurogenesis (phenotype) (indirect).
  Evidence (PMID 12676795; Mus musculus, neuron): Activation of the Ras-MAPK/Erk signaling cascade is essential for neurotrophin-promoted differentiation of neurons and PC12 cells.

Genes: BDNF, BRAF, CDKL5, CREB1, DLL1, DLX5, DNMT1, FKBP5, GAD1, GAMT, GPRIN1, GRB2, GRIA2, HDAC1, HDAC2, HIPK2, HRAS, IGFBP3, MAP2K1, MAP2K2, MAPK1, MAPK3, MECP2, MEF2C, MTOR, NOTCH1, NTRK2, PPARG, PTPN1, RELN, SHC3, SIN3A, SOS1, TET2